S100a10 (MGI:MGI:1339468)
GO-CAM causal activity model. Organism: Mus musculus.

Annotated activities:
- S100a10 acts causally upstream of or within cellular response to acid chemical [direct assay: PMID 17690254]
- S100a10 acts causally upstream of or within positive regulation of binding [mutant phenotype: PMID 17690254]
Other statements:
- S100a10 (located in cell surface) [direct assay: PMID 17690254]